Regulator: ZNF503
Type: protein
Organism: Homo sapiens
Identifier: Q96F45
Protein name: Zinc finger protein 503

Targets:
ZNF503 up-regulates the activity of PTK2 (indirect). PMID 25538248
ZNF503 represses the expression of CDH1 by transcriptional regulation (indirect). PMID 25538248
ZNF503 represses the expression of GATA3 by transcriptional regulation (indirect). PMID 28258171